Pathway figure: Flexible Roles for Proteoglycan Sulfation and Receptor Signaling
Paper: Flexible Roles for Proteoglycan Sulfation and Receptor Signaling. Panpan Yu, et al. Trends Neurosci. ;41(1):47-61. PMC5748001, F3
Automatic matches of the figure's words to Homo sapiens gene names (unchecked): LINGO1, EGFR, RHO, MTOR, GSK3B, SRC

Caption: Several mechanisms have been proposed for CSPG-mediated neurite growth inhibition. CSPGs may inhibit neurite growth through binding to the receptors including the type IIa RPTPs (RPTPσ, LAR, RPTPδ), the Nogo receptors (NgR1 and NgR3) or other unknown receptors. CSPGs may suppress neurite growth through blocking or interfering other pathways regulating neurite growth, such as integrin pathway, semaphorin pathway, EGFR pathway or others. Several intracellular events have been reported to convey CSPG functions, including calcium, RhoA/ROCK, Akt, PKC, and MAPK signaling, which inhibit neurite growth by affecting microtubule or actin cytoskeleton organization, or by altering gene expression and protein synthesis. However, there is still lack of information pertaining to how binding of CSPGs to these receptors triggers those downstream signaling pathways. For instance, how do the CSPG receptor RPTPs, as tyrosine phosphatases, inhibit the serine threonine protein kinase Akt pathway?
